Pathway figure: Three distinct muscarinic signalling pathways leading to transient receptor potential (TRP)-like cationic channel opening in ileal myocytes (redrawn from Tanahashi et al
Paper: Functions of Muscarinic Receptor Subtypes in Gastrointestinal Smooth Muscle: A Review of Studies with Receptor-Knockout Mice. Yasuyuki Tanahashi, et al. Int J Mol Sci. 2021 Jan;22(2):926. PMC7831928, F1
Candidate Mus musculus genes, from OCR of the figure and alias matching: Trpc4, Trpc6, ac

Caption: Three distinct muscarinic signalling pathways leading to transient receptor potential (TRP)-like cationic channel opening in ileal myocytes (redrawn from Tanahashi et al. 2020 []). The M3/Gq/11/phospholipase C (PLC) pathway activates brief opening states of 70-pS and 120-pS cationic channels and concurrently evokes InsP3-induced Ca2+ release. Opening of the lower conductance channel is induced by relief from PIP2 inhibition following PLC-mediated hydrolysis, while the higher conductance channel is activated by PLC-generated diacylglycerol (DAG). The M2pathway transmits M2 signals via Gi/o proteins to the 70-pS channel, which shifts the gating state from the brief to a longer opening mode, and also inhibits adenylyl cyclase. The M2/M3pathway transmits M2 signals via Go protein, and M3 signals via Gq/11/PLC, to the 70-pS cationic channel, resulting in channel gating with a much longer open mode. This pathway is the major contributor to the generation of mIcat, but is inactive when either the M2 or M3 receptor is absent, or when either Go, Gq/11 or PLC is inactivated. In other words, the activity of this pathway is conditional, occurring only when both M2/Go and M3/Gq/11signalling pathways are activated. Studies of mAChR-KO mice [,] and TRPC-mutant mice [] indicate that these 70-pS and 120-pS cationic channel activities are mediated by TRPC4 and TRPC6, respectively. The M2/M3pathway, but not the M2 or M3pathway, involves a signalling step in which Ca2+ has a potentiating effect on TRPC channel activation, suggesting that the M3pathway may facilitate M2/M3pathway function through InsP3-induced Ca2+ release. Whether the M2/M3pathway has a significant role in stimulating InsP3/DAG formation or inhibiting cAMP accumulation is currently unclear. One study suggested that Go protein is not involved in adenylyl cyclase inhibition by M2 receptors of intestinal smooth muscle []. These three pathways may also converge on voltage-dependent Ca2+ channels (VDCCs) to suppress Ca2+ influx via the same G-protein pathways mediating cationic channel activation (see Figure 10B in Tanahashi et al., 2009 []).
